Category: Perinuclear theca
Organism: Homo sapiens
Source: HPA subcellular, additional location

Members (4):
1. CPTP, CYLC1, CYLC2, SLC22A14